# Dynactin complex (DCTN1, DCTN2, DCTN3, DCTN4, DCTN6, CAPZA1, CAPZB, ACTR1A)

Organism: Bos taurus
Source: CORUM
Cell line: brain
Purification: affinity chromatography technologies; cosedimentation through density gradients
Reference: PMID 10074429

Subunits (8):
- DCTN1 (dynactin subunit 1): Dynactin subunit 1
- DCTN4 (dynactin subunit 4): Uncharacterized protein
- CAPZB (capping actin protein of muscle Z-line subunit beta): F-actin-capping protein subunit beta
- CAPZA1 (capping actin protein of muscle Z-line subunit alpha 1): F-actin-capping protein subunit alpha-1
- DCTN2 (dynactin subunit 2): Dynactin subunit 2
- DCTN3 (dynactin subunit 3): Dynactin subunit 3
- ACTR1A (actin related protein 1A): ACTR1A protein
- DCTN6 (dynactin subunit 6): Dynactin subunit 6

Functions: cytoskeleton-dependent intracellular transport
